# References for The Two-component Enterococcus faecalis Cytolysin (EFC) Family (TC 1.C.60)

Haas, W., B.D. Shepard, and M.S. Gilmore. 2002. Two-component regulator of Enterococcus faecalis cytolysin responds to quorum-sensing autoinduction. Nature 415: 84-86.
Hällgren, A., C. Claesson, B. Saeedi, H.J. Monstein, H. Hanberger, and L.E. Nilsson. (2009). Molecular detection of aggregation substance, enterococcal surface protein, and cytolysin genes and in vitro adhesion to urinary catheters of Enterococcus faecalis and E. faecium of clinical origin. Int. J. Med. Microbiol. 299: 323-332.
Kim, S.W., S.I. Kang, D.H. Shin, S.Y. Oh, C.W. Lee, Y. Yang, Y.K. Son, H.S. Yang, B.H. Lee, H.J. An, I.S. Jeong, and W.Y. Bang. (2020). Potential of Cell-Free Supernatant from NIBR97, Including Novel Bacteriocins, as a Natural Alternative to Chemical Disinfectants. Pharmaceuticals (Basel) 13:.